The CaSR in normal lactation
Calcium-Sensing Receptor in Breast Physiology and Cancer. Wonnam Kim, et al. Front Physiol. 2016;7:440. PMC5043011, Figure 1

The CaSR in normal lactation. Activation of the CaSR in the lactating breast promotes trans-epithelial calcium transport into milk by increasing the activity of the calcium pump, PMCA2. In addition, activation of the CaSR suppresses PTHrP release into milk and into the systemic circulation. Circulating PTHrP acts on osteoblasts (Ob) to increase osteoclast (Oc) development and activity through the RANK/RANKL pathway. This, in turn, stimulates bone resorption and liberates skeletal calcium stores. PTHrP also acts on the kidney to stimulate calcium reabsorption. If serum calcium is decreased, the CaSR decreases calcium transport into milk to decrease calcium utilization and increases PTHrP secretion into the maternal circulation to increase the supply of calcium from skeletal stores. In this way, the CaSR helps to maintain a steady supply of calcium for milk production and protects the mother from hypocalcemia if dietary calcium become limiting.

Text mining of the figure suggests these Homo sapiens genes: ATP2B2, TNFSF11, PTHLH, TNFRSF11A, CASR
